Organism: Homo sapiens

Regulation collected from pathway and interaction resources:
RPS6KA5 (Ribosomal protein S6 kinase alpha-5) activates [this gene product] [Cui2007, HPRD, HPRD-phos, Macrophage, NCI-PID, PhosphoPoint, PhosphoSite, REACH, Reactome, SIGNOR, SPIKE, SignaLink3, Sparser, Wang, iPTMnet, phosphoELM; PMID 20068231, 8663317, 11018520, 11909979, 11335727, 12414794, 8384217, 9016641, 18813292, 18794154, 28032861, 21109534, 9687510, 18988627, 23331499]
RPS6KA4 (Ribosomal protein S6 kinase alpha-4) activates [this gene product] [Cui2007, HPRD, HPRD-phos, Macrophage, NCI-PID, PhosphoPoint, PhosphoSite, SIGNOR, SignaLink3, Wang, iPTMnet, phosphoELM; PMID 20068231, 8663317, 11909979, 11018520, 11335727, 12414794, 8384217, 9016641, 18813292, 9687510, 20626350, 23331499]
CAMK1 (Calcium/calmodulin-dependent protein kinase type 1) activates [this gene product] [HPRD, HPRD-phos, PhosphoPoint, PhosphoSite, SIGNOR, iPTMnet, phosphoELM; PMID 20068231, 8663317, 8384217, 11018520, 11335727, 11909979, 12414794, 9016641]
CAMK2G (Calcium/calmodulin-dependent protein kinase type II subunit gamma) activates [this gene product] [HPRD, HPRD-phos, PhosphoPoint, PhosphoSite, SIGNOR, iPTMnet, phosphoELM; PMID 20068231, 8663317, 11018520, 11335727, 11909979, 12414794, 8384217, 9016641]
PRKACA (cAMP-dependent protein kinase catalytic subunit alpha) activates [this gene product] [HPRD, HPRD-phos, PhosphoSite, SIGNOR, iPTMnet, phosphoELM; PMID 20068231, 8663317, 9016641, 11018520, 11335727, 11909979, 12414794, 8384217]
HIPK2 (Homeodomain-interacting protein kinase 2) acts on [this gene product] [REACH, dbPTM, iPTMnet; PMID 20573984, 27308327, 27884605, 28032861, 18669648, 19690332, 20980392]
CSNK2A1 (Casein kinase II subunit alpha) activates (majority of sources) or inhibits [this gene product] [HPRD, HPRD-phos, Lit-BM-17, PhosphoPoint, PhosphoSite, SIGNOR, iPTMnet, phosphoELM; PMID 18452278, 18669648, 9685505, 20730097, 8663317, 8600455]
CSNK1A1 (Casein kinase I isoform alpha) acts on [this gene product] [HPRD, PhosphoSite, iPTMnet, phosphoELM; PMID 20730097, 8414969, 8600455]
SMAD4 (SMAD family member 4) activates [this gene product] [SignaLink3; PMID 10480932, 23331499]
ATM (Serine-protein kinase ATM) inhibits (majority of sources) or activates [this gene product] [REACH, SIGNOR, SPIKE, Sparser; PMID 20730097]
ATR (Serine/threonine-protein kinase ATR) acts on [this gene product] [SPIKE; PMID 17478428]
CDK3 (Cyclin-dependent kinase 3) activates [this gene product] [HPRD, PhosphoSite, RLIMS-P, SIGNOR, Sparser, Wang, iPTMnet, phosphoELM; PMID 18794154]
CSNK2A1+CSNK2B complex inhibits [this gene product] [SPIKE; PMID 20730097]
CSNK2A2 (Casein kinase II subunit alpha') acts on [this gene product] [HPRD, PhosphoPoint, PhosphoSite, phosphoELM; PMID 9685505]
HNF1B (Hepatocyte nuclear factor 1-beta) activates [this gene product] [HPRD, SIGNOR, SPIKE; PMID 9671480]
PPP2R5C (Serine/threonine-protein phosphatase 2A 56 kDa regulatory subunit gamma isoform) activates [this gene product] [SIGNOR; PMID 20730097]
RPS6KA3 (Ribosomal protein S6 kinase alpha-3) acts on [this gene product] [RLIMS-P, iPTMnet; PMID 21098035]
Signalling regulators without a cited paper, each activates [this gene product]: MAPK14, PRKAB1 [Wang]
EWSR1 (RNA-binding protein EWS) induces transcription of [this gene product] [ExTRI, TRRUST; PMID 12527906, 9569031]
PIAS3 (E3 SUMO-protein ligase PIAS3) induces transcription of [this gene product] [TRRUST; PMID 17565989]
STAT6 (Signal transducer and activator of transcription 6) regulates transcription of [this gene product] [PAZAR; PMID 21828071]
hsa-miR-182-5p targets the mRNA of [this gene product] [miRTarBase; PMID 23249749]
hsa-miR-30a-5p targets the mRNA of [this gene product] [miRTarBase; PMID 28259977]
hsa-miR-340-5p targets the mRNA of [this gene product] [miRTarBase; PMID 33530829]
Dephosphorylation at Ser36 by PPP2R5C [SIGNOR; PMID 20730097]
Phosphorylation at Ser36 by CSNK2A1 [HPRD, KEA, PhosphoSite, SIGNOR, phosphoELM; PMID 18452278, 18669648, 9685505, 20730097]; PPP2R5C [SIGNOR; PMID 20730097]; CSNK2A2 [HPRD, KEA, PhosphoSite, phosphoELM; PMID 9685505]; CSNK1A1 [HPRD, PhosphoSite, phosphoELM]
Dephosphorylation at Ser38 by PPP2R5C [SIGNOR; PMID 20730097]
Phosphorylation at Ser38 by CSNK2A1 [SIGNOR; PMID 20730097]; PPP2R5C [SIGNOR; PMID 20730097]
Dephosphorylation at Ser41 by PPP2R5C [SIGNOR; PMID 20730097]
Phosphorylation at Ser41 by CSNK2A1 [PhosphoSite, SIGNOR; PMID 20730097]; PPP2R5C [SIGNOR; PMID 20730097]; CSNK1A1 [PhosphoSite]
Dephosphorylation at Ser44 by PPP2R5C [SIGNOR; PMID 20730097]
Phosphorylation at Ser44 by CSNK2A1 [SIGNOR; PMID 20730097]; PPP2R5C [SIGNOR; PMID 20730097]
Phosphorylation at Ser47 by CSNK2A1 [HPRD, PhosphoSite]; CSNK1A1 [HPRD, PhosphoSite]
Phosphorylation at Ser50 by CSNK2A1 [PhosphoSite]; CSNK1A1 [PhosphoSite]
Phosphorylation at Ser51 by ATM [REACH, SIGNOR, Sparser; PMID 20730097]; CSNK2A1 [PhosphoSite]; CSNK1A1 [PhosphoSite]
Phosphorylation at Ser63 by RPS6KA5 [HPRD, KEA, NCI-PID, PhosphoSite, REACH, Reactome, SIGNOR, Sparser, phosphoELM; PMID 20068231, 8663317, 11018520, 11335727, 11909979, 12414794, 8384217, 9016641, 21109534, 9687510]; RPS6KA4 [HPRD, KEA, NCI-PID, PhosphoSite, SIGNOR, phosphoELM; PMID 20068231, 8663317, 11018520, 11335727, 11909979, 12414794, 8384217, 9016641, 9687510]; CAMK1 [HPRD, KEA, PhosphoSite, SIGNOR, phosphoELM; PMID 20068231, 8663317, 11018520, 11335727, 11909979, 12414794, 8384217, 9016641]; PRKACA [HPRD, KEA, PhosphoSite, SIGNOR, phosphoELM; PMID 20068231, 8663317, 11018520, 11335727, 11909979, 12414794, 8384217, 9016641]; CAMK2G [HPRD, KEA, PhosphoSite, SIGNOR, phosphoELM; PMID 20068231, 8663317, 11018520, 11335727, 11909979, 12414794, 8384217, 9016641]; CDK3 [HPRD, PhosphoSite, RLIMS-P, SIGNOR, Sparser, phosphoELM; PMID 18794154]; CSNK2A1 [SIGNOR; PMID 8663317]
Phosphorylation at Ser198 by HIPK2 [REACH, dbPTM; PMID 20573984, 27308327, 27884605, 28032861, 18669648, 19690332, 20980392]
Binding partners, no direction known: [this gene product] [DIP, HINT, HPRD, IntAct; PMID 21045134, 20102225, 9016641]; BRCA1 [DIP, HPRD, Lit-BM-17, SPIKE; PMID 10945975, 16713569]; CREB1 [HINT, HPRD, IntAct; PMID 20102225, 25609649, 1655749, 8384217]; CREBBP [BioGRID, HPRD; PMID 20730097, 8663317]; EDF1 [HPRD, SPIKE; PMID 10567391, 17145710]

Intercellular roles and location: intracellular
NetPath pathways: Epidermal growth factor receptor (EGFR); Interleukin-11 (IL-11); Interleukin-3 (IL-3); Leptin
SignaLink pathways: Receptor tyrosine kinase

Target: ATF1
Identifier: P18846
Protein name: Cyclic AMP-dependent transcription factor ATF-1